Slc5a8 (MGI:MGI:2384916)
Organism: Mus musculus
Type: Gene Ontology causal activity model

Annotated activities:
- Slc5a8 has lactate transmembrane transporter activity [direct assay: PMID 15322102]
- Slc5a8 acts causally upstream of or within monocarboxylic acid transport [direct assay: PMID 15322102]
- Slc5a8 acts causally upstream of or within propanoate transmembrane transport [direct assay: PMID 15322102]
- Slc5a8 acts causally upstream of or within short-chain fatty acid transmembrane transport [direct assay: PMID 15322102]
- Slc5a8 has monocarboxylate:sodium symporter activity [direct assay: PMID 15322102]
- Slc5a8 has organic acid:sodium symporter activity [direct assay: PMID 15322102]
- Slc5a8 has propionate transmembrane transporter activity [direct assay: PMID 15322102]
- Slc5a8 has short-chain fatty acid transmembrane transporter activity [direct assay: PMID 15322102]
Other statements:
- Slc5a8 (located in apical plasma membrane) [author statement supported by traceable reference: PMID 15322102]
- Slc5a8 (located in brush border membrane) [sequence orthology: PMID 15322102]